An enzyme

Reaction:
a long-chain acyl-CoA + 3 (S)-methylmalonyl-CoA + 6 NADPH + 6 H+ + holo-[this enzyme] = mycolipanoyl-[this enzyme] + 4 CoA + 3 CO2 + 6 NADP+ + 3 H2O

Reactions in KEGG:
Acyl-CoA + n Methylmalonyl-CoA + 2n NADPH + 2n H+ + Acyl-carrier protein <=> Multi-methyl-branched acyl-[acp] + (n+1) CoA + n CO2 + 2n NADP+ + n H2O (R05189)
Stearoyl-CoA + 3 Methylmalonyl-CoA + 6 NADPH + 6 H+ + Acyl-carrier protein <=> C27-Mycolipanoyl-[acp] + 4 CoA + 3 CO2 + 6 NADP+ + 3 H2O (R11451)

Substrates:
long-chain acyl-CoA; (S)-methylmalonyl-CoA; NADPH; H+; holo-[this enzyme]

Products:
mycolipanoyl-[this enzyme]; CoA; CO2; NADP+; H2O

This enzyme is mycolipanoate synthase.
EC 2.3.1.252
Class: Transferases > Acyltransferases > Transferring groups other than aminoacyl groups
Systematic name: long-chain acyl-CoA:(S)-methylmalonyl-CoA C-acyltransferase (mycolipanoate-forming)
Also called: msl3 (gene name); Pks3/4; mycolipanoic acid synthase; long-chain acyl-CoA:methylmalonyl-CoA C-acyltransferase (mycolipanoate-forming)

Comment:
This mycobacterial enzyme accepts long-chain fatty acyl groups from their CoA esters and extends them by incorporation of three methylmalonyl (but not malonyl) residues, forming trimethyl-branched fatty-acids such as (2S,4S,6S)-2,4,6-trimethyltetracosanoate (C27-mycolipanoate). Since the enzyme lacks a thioesterase domain, the product remains bound to the enzyme and requires additional enzyme(s) for removal.

Orthologs:
mycolipanoate synthase (pks3_4, K12432)

History:
EC 2.3.1.252 created 2016, modified 2019

References:
Sirakova TD et al. The Mycobacterium tuberculosis pks2 gene encodes the synthase for the hepta- and octamethyl-branched fatty acids required for sulfolipid synthesis. J Biol Chem 276:16833-9 (2001) PMID:11278910
Dubey VS et al. Disruption of msl3 abolishes the synthesis of mycolipanoic and mycolipenic acids required for polyacyltrehalose synthesis in Mycobacterium tuberculosis H37Rv and causes cell aggregation. Mol Microbiol 45:1451-9 (2002) PMID:12207710
